Propionyladenylate (cpd03560) in ModelSEED biochemistry

formula C13H17N5O8P, charge -1, mass 402.0; SMILES CCC(=O)OP(=O)([O-])OC[C@H]1O[C@@H](n2cnc3c(N)ncnc32)[C@H](O)[C@@H]1O; InChIKey ZGNGGJLVZZHLQM-ZRFIDHNTSA-M

Synonyms: (propanoyl)adenylate; (propionyl)adenylate; Propionyl-adenosine monophosphate; propanoyl-AMP; propionyl adenylate

KEGG C05983; MetaCyc PROPIONYL_ADENYLATE

Consumed in:
- CoA + Propionyladenylate => AMP + H+ + Propionyl-CoA (rxn00675, EC 6.2.1.1, 6.2.1.17)
- PPi + Propionyladenylate => ATP + H+ + Propionate (rxn00986, EC 6.2.1.1, 6.2.1.17)